RHEA:21248: RNA-directed RNA polymerase (part 1 of 13)

Enzyme classification: EC 2.7.7.48, RNA-directed RNA polymerase; EC 2.7.7.6, DNA-directed RNA polymerase
Equation: RNA(n) + a ribonucleoside 5'-triphosphate = RNA(n+1) + diphosphate
Participants:
- RNA(n): POLYMER:14527; formula H2O(C5H7O6PR)n, charge (0)(-1)n; polymer of CHEBI:140395
- a ribonucleoside 5'-triphosphate [nucleoside 5'-triphoshate(4−)]: CHEBI:61557; formula C5H8O13P3R, charge -4; SMILES *[C@@H]1O[C@H](COP(=O)([O-])OP(=O)([O-])OP(=O)([O-])[O-])[C@@H](O)[C@H]1O
- RNA(n+1): POLYMER:17342; formula H2O(C5H7O6PR)n+1, charge (0)(-1)n+1; polymer of CHEBI:140395
- diphosphate [diphosphate(3−)]: CHEBI:33019; formula HO7P2, charge -3; SMILES O=P([O-])([O-])OP(=O)([O-])O
Status: approved, chemically balanced.
Gene Ontology function: GO:0034062 5'-3' RNA polymerase activity
Cross-references: EcoCyc DNA-DIRECTED-RNA-POLYMERASE-RXN; MetaCyc DNA-DIRECTED-RNA-POLYMERASE-RXN; MetaCyc RNA-DIRECTED-RNA-POLYMERASE-RXN; KEGG R00444

Enzymes curated in Swiss-Prot (4864 proteins, 2032 organisms):
- Andes orthohantavirus (ANDV) (Andes virus): RNA-directed RNA polymerase L (Q9E005; experimental; PMID:27300328)
- Arabidopsis thaliana (Mouse-ear cress): NRPA2, DNA-directed RNA polymerase I subunit 2 (F4I366; curator inference); NRPC1, DNA-directed RNA polymerase III subunit 1 (F4JXF9; curator inference); NRPC2, DNA-directed RNA polymerase III subunit 2 (F4KD38; curator inference); RPOT3, DNA-directed RNA polymerase 3, chloroplastic (O24600; by sequence model); RDR5, Probable RNA-dependent RNA polymerase 5 (O82188); RDR4, Probable RNA-dependent RNA polymerase 4 (O82189); RDR3, Probable RNA-dependent RNA polymerase 3 (O82190); RDR2, RNA-dependent RNA polymerase 2 (O82504); NRPB1, DNA-directed RNA polymerase II subunit RPB1 (P18616; experimental; PMID:19110459); NRPB2, DNA-directed RNA polymerase II subunit 2 (P38420); rpoB, DNA-directed RNA polymerase subunit beta (P50546; by sequence model); rpoA, DNA-directed RNA polymerase subunit alpha (P56762; by sequence model); rpoC1, DNA-directed RNA polymerase subunit beta' (P56763; by sequence model); rpoC2, DNA-directed RNA polymerase subunit beta'' (P56764; by sequence model); RPOT1, DNA-directed RNA polymerase 1, mitochondrial (P92969; by sequence model); NRPE1, DNA-directed RNA polymerase V subunit 1 (Q5D869); RPOT2, DNA-directed RNA polymerase 2, chloroplastic/mitochondrial (Q9LFV6; by sequence model); NRPD2, DNA-directed RNA polymerases IV and V subunit 2 (Q9LK40); NRPD1, DNA-directed RNA polymerase IV subunit 1 (Q9LQ02); RDR1, RNA-dependent RNA polymerase 1 (Q9LQV2); NRPD2b, DNA-directed RNA polymerase D subunit 2b (Q9LV32); RDR6, RNA-dependent RNA polymerase 6 (Q9SG02); NRPA1, DNA-directed RNA polymerase I subunit 1 (Q9SVY0; curator inference)
- Bacillus subtilis (strain 168): rpoY, DNA-directed RNA polymerase subunit epsilon (O31718; experimental; PMID:33339820); yonO, DNA-directed RNA polymerase YonO (O31945; experimental; PMID:28585540); rpoZ, DNA-directed RNA polymerase subunit omega (O35011; experimental; PMID:33339820); rpoA, DNA-directed RNA polymerase subunit alpha (P20429; experimental; PMID:33339820, PMID:6802805); rpoB, DNA-directed RNA polymerase subunit beta (P37870; experimental; PMID:18289874, PMID:33339820); rpoC, DNA-directed RNA polymerase subunit beta' (P37871; experimental; PMID:18289874, PMID:33339820)
- Bos taurus (Bovine): POLR3A, DNA-directed RNA polymerase III subunit RPC1 (A4IF62; physiological direction left-to-right; by similarity); POLR2B, DNA-directed RNA polymerase II subunit RPB2 (A5PJW8; physiological direction left-to-right and right-to-left; experimental; PMID:16769904, PMID:26789250); POLR2A, DNA-directed RNA polymerase II subunit RPB1 (G3MZY8; physiological direction left-to-right and right-to-left; experimental; PMID:16769904, PMID:26789250)
- Dabie bandavirus (Severe fever with thrombocytopenia virus) (Huaiyangshan banyangvirus): RNA-directed RNA polymerase L (I0DF35; experimental; PMID:32313945)
- Dengue virus type 3 (strain Philippines/H87/1956) (DENV-3): Genome polyprotein (P27915; experimental; PMID:26895240)
- Dengue virus type 3 (strain Sri Lanka/1266/2000) (DENV-3): pol, Genome polyprotein (Q6YMS4; experimental; PMID:24025331)
- Ectropis obliqua picorna-like virus (EoPV): Genome polyprotein (Q6UP17; experimental; PMID:20423615)
- Enterobacteria phage K11 (Bacteriophage K11): 1, DNA-directed RNA polymerase (P18147; experimental; PMID:10336867)
- Enterobacteria phage N4 (Bacteriophage N4): 50, Virion DNA-directed RNA polymerase (Q859P9; experimental; PMID:21321236)
- Enterobacteria phage SP6 (Bacteriophage SP6): DNA-directed RNA polymerase (P06221; experimental; PMID:3031606)
- Escherichia phage MS2 (Bacteriophage MS2): RNA-directed RNA polymerase beta chain (P00585; experimental; PMID:2202149)
- Escherichia phage T7 (Bacteriophage T7): 1, T7 RNA polymerase (P00573; experimental; PMID:8133519)
- Escherichia virus Qbeta (Bacteriophage Q-beta): RNA-directed RNA polymerase subunit beta (P14647; experimental; PMID:22245970)
- Flock house virus (FHV): RNA-directed RNA polymerase (Q66929; physiological direction left-to-right; experimental; PMID:24466277)
- Foot-and-mouth disease virus (isolate -/Spain/S8c1SantaPau/1970 serotype C) (FMDV): Genome polyprotein (P03311; experimental; PMID:25903341)
- Hantaan virus (strain 76-118) (Korean hemorrhagic fever virus): L, RNA-directed RNA polymerase L (P23456; experimental; PMID:27304209)
- Hepatitis C virus genotype 1a (isolate H77) (HCV): Genome polyprotein (P27958; experimental; PMID:20729191)
- Hepatitis C virus genotype 1b (isolate BK) (HCV): Genome polyprotein (P26663; experimental; PMID:20194503, PMID:9343198)
- Hepatitis C virus genotype 1b (isolate Japanese) (HCV): Genome polyprotein (P26662; experimental; PMID:11907226)
- Hepatitis C virus genotype 2a (isolate HC-J6) (HCV): Genome polyprotein (P26660; experimental; PMID:21209117)
- Homo sapiens (Human): POLRMT, DNA-directed RNA polymerase, mitochondrial (O00411; by sequence model); POLR3A, DNA-directed RNA polymerase III subunit RPC1 (O14802; physiological direction left-to-right; experimental; PMID:19609254, PMID:19631370, PMID:33335104, PMID:33558764, PMID:34675218, PMID:9331371); POLR1A, DNA-directed RNA polymerase I subunit RPA1 (O95602; physiological direction left-to-right; experimental; PMID:34671025, PMID:34887565, PMID:36271492); POLR2A, DNA-directed RNA polymerase II subunit RPB1 (P24928; physiological direction left-to-right and right-to-left; experimental; PMID:23748380, PMID:27193682, PMID:30190596, PMID:9852112, PMID:24207025, PMID:8381534); POLR2B, DNA-directed RNA polymerase II subunit RPB2 (P30876; physiological direction left-to-right and right-to-left; experimental; PMID:27193682, PMID:30190596, PMID:9852112, PMID:8381534); POLR1B, DNA-directed RNA polymerase I subunit RPA2 (Q9H9Y6; physiological direction left-to-right; experimental; PMID:16809778, PMID:34671025, PMID:34887565, PMID:36271492); POLR3B, DNA-directed RNA polymerase III subunit RPC2 (Q9NW08; physiological direction left-to-right; experimental; PMID:19609254, PMID:33335104, PMID:33558764, PMID:34675218)
- Human hepatitis A virus genotype IB (isolate HM175) (HHAV) (Human hepatitis A virus (isolate Human/Australia/HM175/1976)): Genome polyprotein (P08617; experimental; PMID:8291234)
- Human respiratory syncytial virus A (strain A2): L, RNA-directed RNA polymerase L (P28887; experimental; PMID:25010481)
- Mengo encephalomyocarditis virus: Genome polyprotein (P12296; experimental; PMID:24600002)
- Mus musculus (Mouse): Polr1a, DNA-directed RNA polymerase I subunit RPA1 (O35134; physiological direction left-to-right; experimental; PMID:10589839); Polr2a, DNA-directed RNA polymerase II subunit RPB1 (P08775; physiological direction left-to-right and right-to-left; by similarity); Polr3b, DNA-directed RNA polymerase III subunit RPC2 (P59470; physiological direction left-to-right; by similarity); Polr1b, DNA-directed RNA polymerase I subunit RPA2 (P70700; physiological direction left-to-right; by similarity); Polrmt, DNA-directed RNA polymerase, mitochondrial (Q8BKF1; by sequence model); Polr2b, DNA-directed RNA polymerase II subunit RPB2 (Q8CFI7; physiological direction left-to-right and right-to-left; by similarity)
- Norovirus (isolate Mouse/NoV/United States/MNV1/2002/GV) (MNV-1) (Murine Norovirus 1): ORF1, Genome polyprotein (Q80J95; experimental; PMID:21471315, PMID:22341781, PMID:22446684, PMID:24622391, PMID:24657439)
- Rattus norvegicus (Rat): Polr1b, DNA-directed RNA polymerase I subunit RPA2 (O54888; physiological direction left-to-right; experimental; PMID:9422795); Polr1a, DNA-directed RNA polymerase I subunit RPA1 (O54889; physiological direction left-to-right; by similarity)
- Rift valley fever virus (strain ZH-548 M12) (RVFV): L, RNA-directed RNA polymerase L (P27316; experimental; PMID:34787453)
- Rubella virus (strain M33) (RUBV): Non-structural polyprotein p200 (Q86500; experimental; PMID:11437666)
- Saccharomyces cerevisiae (strain ATCC 204508 / S288c) (Baker's yeast): RPO21, DNA-directed RNA polymerase II subunit RPB1 (P04050); RPO31, DNA-directed RNA polymerase III subunit RPC1 (P04051); RPB2, DNA-directed RNA polymerase II subunit RPB2 (P08518); RPA190, DNA-directed RNA polymerase I subunit RPA190 (P10964; experimental; PMID:18160037, PMID:24153182, PMID:24153184); RPO41, DNA-directed RNA polymerase, mitochondrial (P13433; by sequence model); RPA135, DNA-directed RNA polymerase I subunit RPA135 (P22138; physiological direction left-to-right; experimental; PMID:18160037, PMID:24153182, PMID:24153184); RET1, DNA-directed RNA polymerase III subunit RPC2 (P22276)
- Severe acute respiratory syndrome coronavirus (SARS-CoV): rep, Replicase polyprotein 1ab (P0C6X7; experimental; PMID:14561748)
- Severe acute respiratory syndrome coronavirus 2 (2019-nCoV) (SARS-CoV-2): rep, Replicase polyprotein 1ab (P0DTD1; experimental; PMID:32358203, PMID:32438371, PMID:32526208)
- Sindbis virus (SINV): Polyprotein P1234 (P03317; experimental; PMID:19036396, PMID:35037043)
- Sulfolobus acidocaldarius (strain ATCC 33909 / DSM 639 / JCM 8929 / NBRC 15157 / NCIMB 11770): rpo1N, DNA-directed RNA polymerase subunit Rpo1N (P11512; experimental); rpo2, DNA-directed RNA polymerase subunit Rpo2 (P11513; experimental); rpo1C, DNA-directed RNA polymerase subunit Rpo1C (P11514; experimental); rpo5, DNA-directed RNA polymerase subunit Rpo5 (P11521; experimental); rpo6, DNA-directed RNA polymerase subunit Rpo6 (P39463; experimental); rpo7, DNA-directed RNA polymerase subunit Rpo7 (P39466; experimental); rpo3, DNA-directed RNA polymerase subunit Rpo3 (P39471; experimental); rpo10, DNA-directed RNA polymerase subunit Rpo10 (P39472; experimental); rpo11, DNA-directed RNA polymerase subunit Rpo11 (P46217; experimental); rpo12, DNA-directed RNA polymerase subunit Rpo12 (Q4JAE8; experimental); rpo13, DNA-directed RNA polymerase subunit Rpo13 (Q4JAJ6; experimental); rpo8, DNA-directed RNA polymerase subunit Rpo8 (Q4JAY4; experimental); rpo4, DNA-directed RNA polymerase subunit Rpo4 (Q4JB12; experimental)
- Thermus thermophilus (strain ATCC 27634 / DSM 579 / HB8): rpoA, DNA-directed RNA polymerase subunit alpha (Q5SHR6; experimental; PMID:11606592, PMID:21124318, PMID:36753546); rpoZ, DNA-directed RNA polymerase subunit omega (Q8RQE7; experimental; PMID:11606592, PMID:21124318, PMID:36753546); rpoC, DNA-directed RNA polymerase subunit beta' (Q8RQE8; experimental; PMID:11606592, PMID:21124318, PMID:36753546); rpoB, DNA-directed RNA polymerase subunit beta (Q8RQE9; experimental; PMID:11606592, PMID:21124318, PMID:36753546)
- Yellow fever virus (strain 17D vaccine) (YFV): Genome polyprotein (P03314; experimental; PMID:16051820)
- Zika virus (ZIKV): Genome polyprotein (Q32ZE1; experimental; PMID:31090058)
- Zika virus (isolate ZIKV/Human/French Polynesia/10087PF/2013) (ZIKV): Genome polyprotein (A0A024B7W1; experimental; PMID:30951555)
- Acanthamoeba polyphaga mimivirus (APMV): MIMI_L235, DNA-directed RNA polymerase subunit 5 (Q5UPX7); MIMI_R209, DNA-directed RNA polymerase subunit 6 (Q5UQ32); MIMI_R470, Putative DNA directed RNA polymerase subunit R470 (Q5UQD9); MIMI_L376, Putative DNA-directed RNA polymerase subunit L376 (Q5UQW1); RPO1, DNA-directed RNA polymerase subunit 1 (Q7T6X5); RPO2, DNA-directed RNA polymerase subunit 2 (Q7T6X7)
- Acaryochloris marina (strain MBIC 11017): rpoZ, DNA-directed RNA polymerase subunit omega (B0C118; by sequence model); rpoC1, DNA-directed RNA polymerase subunit gamma (B0C2D1; by sequence model); rpoC2, DNA-directed RNA polymerase subunit beta' (B0C385; by sequence model)
- Acetivibrio thermocellus (strain ATCC 27405 / DSM 1237 / JCM 9322 / NBRC 103400 / NCIMB 10682 / NRRL B-4536 / VPI 7372) (Clostridium thermocellum): rpoB, DNA-directed RNA polymerase subunit beta (A3DIZ4; by sequence model); rpoC, DNA-directed RNA polymerase subunit beta' (A3DIZ5; by sequence model); rpoA, DNA-directed RNA polymerase subunit alpha (A3DJK1; by sequence model)
- Acholeplasma laidlawii (strain PG-8A): rpoB, DNA-directed RNA polymerase subunit beta (A9NEL7; by sequence model); rpoC, DNA-directed RNA polymerase subunit beta' (A9NEL8; by sequence model)
- Acidiphilium cryptum (strain JF-5): rpoZ, DNA-directed RNA polymerase subunit omega (A5FVX2; by sequence model); rpoA, DNA-directed RNA polymerase subunit alpha (A5FZU1; by sequence model); rpoC, DNA-directed RNA polymerase subunit beta' (A5FZX0; by sequence model); rpoB, DNA-directed RNA polymerase subunit beta (A5FZX1; by sequence model)
- Acidithiobacillus ferrooxidans (strain ATCC 23270 / DSM 14882 / CIP 104768 / NCIMB 8455) (Ferrobacillus ferrooxidans (strain ATCC 23270)): rpoB, DNA-directed RNA polymerase subunit beta (B7J460; by sequence model); rpoZ, DNA-directed RNA polymerase subunit omega (B7J583; by sequence model)
- Acidithiobacillus ferrooxidans (strain ATCC 53993 / BNL-5-31) (Leptospirillum ferrooxidans (ATCC 53993)): rpoB, DNA-directed RNA polymerase subunit beta (B5ELX2; by sequence model); rpoZ, DNA-directed RNA polymerase subunit omega (B5EN39; by sequence model)
- Acidothermus cellulolyticus (strain ATCC 43068 / DSM 8971 / 11B): rpoB, DNA-directed RNA polymerase subunit beta (A0LRL3; by sequence model); rpoC, DNA-directed RNA polymerase subunit beta' (A0LRL4; by sequence model); rpoA, DNA-directed RNA polymerase subunit alpha (A0LRP8; by sequence model); rpoZ, DNA-directed RNA polymerase subunit omega (A0LUF4; by sequence model)
- Acidovorax ebreus (strain TPSY) (Diaphorobacter sp. (strain TPSY)): rpoA, DNA-directed RNA polymerase subunit alpha (B9MBW2; by sequence model); rpoZ, DNA-directed RNA polymerase subunit omega (B9MEK5; by sequence model); rpoC, DNA-directed RNA polymerase subunit beta' (B9MH46; by sequence model); rpoB, DNA-directed RNA polymerase subunit beta (B9MH47; by sequence model)
- Acidovorax sp. (strain JS42): rpoA, DNA-directed RNA polymerase subunit alpha (A1W333; by sequence model); rpoZ, DNA-directed RNA polymerase subunit omega (A1W4L3; by sequence model); rpoC, DNA-directed RNA polymerase subunit beta' (A1WCM8; by sequence model); rpoB, DNA-directed RNA polymerase subunit beta (A1WCM9; by sequence model)
- Acinetobacter baumannii (strain AB0057): rpoB, DNA-directed RNA polymerase subunit beta (B7I360; by sequence model); rpoA, DNA-directed RNA polymerase subunit alpha (B7IA14; by sequence model); rpoZ, DNA-directed RNA polymerase subunit omega (B7IAU2; by sequence model)
- Acinetobacter baumannii (strain AB307-0294): rpoZ, DNA-directed RNA polymerase subunit omega (B7GVQ9; by sequence model); rpoA, DNA-directed RNA polymerase subunit alpha (B7GW27; by sequence model); rpoB, DNA-directed RNA polymerase subunit beta (B7H1J8; by sequence model)
- Acinetobacter baumannii (strain ACICU): rpoA, DNA-directed RNA polymerase subunit alpha (B2HZ83; by sequence model); rpoZ, DNA-directed RNA polymerase subunit omega (B2HZW5; by sequence model); rpoB, DNA-directed RNA polymerase subunit beta (B2I1Z1; by sequence model); rpoC, DNA-directed RNA polymerase subunit beta' (B2I1Z2; by sequence model)
- Acinetobacter baumannii (strain ATCC 17978 / DSM 105126 / CIP 53.77 / LMG 1025 / NCDC KC755 / 5377): rpoB, DNA-directed RNA polymerase subunit beta (A3M1G3; by sequence model); rpoC, DNA-directed RNA polymerase subunit beta' (A3M1G4; by sequence model); rpoA, DNA-directed RNA polymerase subunit alpha (A3M959; by sequence model); rpoZ, DNA-directed RNA polymerase subunit omega (A3M9H4; by sequence model)
- Acinetobacter baumannii (strain AYE): rpoA, DNA-directed RNA polymerase subunit alpha (B0V6U7; by sequence model); rpoZ, DNA-directed RNA polymerase subunit omega (B0V8M2; by sequence model); rpoC, DNA-directed RNA polymerase subunit beta' (B0VDH9; by sequence model); rpoB, DNA-directed RNA polymerase subunit beta (B0VDI0; by sequence model)
- Acinetobacter baumannii (strain SDF): rpoC, DNA-directed RNA polymerase subunit beta' (B0VLZ5; by sequence model); rpoB, DNA-directed RNA polymerase subunit beta (B0VLZ6; by sequence model); rpoZ, DNA-directed RNA polymerase subunit omega (B0VQ51; by sequence model); rpoA, DNA-directed RNA polymerase subunit alpha (B0VQU3; by sequence model)
- Acinetobacter baylyi (strain ATCC 33305 / BD413 / ADP1): rpoZ, DNA-directed RNA polymerase subunit omega (Q6F7G9; by sequence model); rpoA, DNA-directed RNA polymerase subunit alpha (Q6F7T7; by sequence model); rpoC, DNA-directed RNA polymerase subunit beta' (Q6FF89; by sequence model); rpoB, DNA-directed RNA polymerase subunit beta (Q6FF90; by sequence model)
- Acorus calamus (Sweet flag): rpoA, DNA-directed RNA polymerase subunit alpha (Q3V502; by sequence model); rpoB, DNA-directed RNA polymerase subunit beta (Q3V542; by sequence model); rpoC1, DNA-directed RNA polymerase subunit beta' (Q3V543; by sequence model); rpoC2, DNA-directed RNA polymerase subunit beta'' (Q3V544; by sequence model)
- Acorus calamus var. americanus (American sweet flag) (Acorus americanus): rpoC1, DNA-directed RNA polymerase subunit beta' (A9LYH6; by sequence model); rpoB, DNA-directed RNA polymerase subunit beta (A9LYH7; by sequence model)
- Acorus gramineus (Dwarf sweet flag): rpoC1, DNA-directed RNA polymerase subunit beta' (Q5QA71; by sequence model); rpoB, DNA-directed RNA polymerase subunit beta (Q5QA72; by sequence model); rpoA, DNA-directed RNA polymerase subunit alpha (Q5QA74; by sequence model)
- Actinobacillus pleuropneumoniae serotype 3 (strain JL03): rpoB, DNA-directed RNA polymerase subunit beta (B0BSF5; by sequence model); rpoC, DNA-directed RNA polymerase subunit beta' (B0BSF6; by sequence model); rpoZ, DNA-directed RNA polymerase subunit omega (B0BSZ8; by sequence model)
- Actinobacillus pleuropneumoniae serotype 5b (strain L20): rpoB, DNA-directed RNA polymerase subunit beta (A3N325; by sequence model); rpoC, DNA-directed RNA polymerase subunit beta' (A3N326; by sequence model); rpoA, DNA-directed RNA polymerase subunit alpha (A3N382; by sequence model); rpoZ, DNA-directed RNA polymerase subunit omega (A3N3C2; by sequence model)
- Actinobacillus pleuropneumoniae serotype 7 (strain AP76): rpoC, DNA-directed RNA polymerase subunit beta' (B3GYV5; by sequence model); rpoZ, DNA-directed RNA polymerase subunit omega (B3GZ78; by sequence model)
- Actinobacillus succinogenes (strain ATCC 55618 / DSM 22257 / CCUG 43843 / 130Z): rpoC, DNA-directed RNA polymerase subunit beta' (A6VKC4; by sequence model); rpoB, DNA-directed RNA polymerase subunit beta (A6VKC5; by sequence model); rpoA, DNA-directed RNA polymerase subunit alpha (A6VLL3; by sequence model); rpoZ, DNA-directed RNA polymerase subunit omega (A6VN44; by sequence model)
- Acute bee paralysis virus (strain Rothamsted) (ABPV): ORF1, Replicase polyprotein (Q9DSN9; by sequence model)
- Adiantum capillus-veneris (Maidenhair fern): rpoA, DNA-directed RNA polymerase subunit alpha (Q85FJ1; by sequence model); rpoB, DNA-directed RNA polymerase subunit beta (Q85FM7; by sequence model); rpoC1, DNA-directed RNA polymerase subunit beta' (Q85FM8; by sequence model); rpoC2, DNA-directed RNA polymerase subunit beta'' (Q85FM9; by sequence model)
- Aedes pseudoscutellaris reovirus (isolate France) (ApRV): S2, RNA-directed RNA polymerase VP2 (Q2Y0E9)
- Aegilops comosa (Goatgrass): rpoA, DNA-directed RNA polymerase subunit alpha (Q7GED9; by sequence model)
- Aegilops speltoides (Goatgrass) (Triticum speltoides): rpoA, DNA-directed RNA polymerase subunit alpha (P92892; by sequence model)
- Aegilops tauschii (Tausch's goatgrass) (Aegilops squarrosa): rpoA, DNA-directed RNA polymerase subunit alpha (P92429; by sequence model)
- Aegilops uniaristata (Goatgrass): rpoA, DNA-directed RNA polymerase subunit alpha (Q8MAJ0; by sequence model)
- Aeromonas hydrophila subsp. hydrophila (strain ATCC 7966 / DSM 30187 / BCRC 13018 / CCUG 14551 / JCM 1027 / KCTC 2358 / NCIMB 9240 / NCTC 8049): rpoA, DNA-directed RNA polymerase subunit alpha (A0KF45; by sequence model); rpoC, DNA-directed RNA polymerase subunit beta' (A0KQA4; by sequence model); rpoB, DNA-directed RNA polymerase subunit beta (A0KQA5; by sequence model); rpoZ, DNA-directed RNA polymerase subunit omega (A0KR23; by sequence model)
- Aeromonas salmonicida (strain A449): rpoZ, DNA-directed RNA polymerase subunit omega (A4SH73; by sequence model); rpoB, DNA-directed RNA polymerase subunit beta (A4SHU9; by sequence model); rpoC, DNA-directed RNA polymerase subunit beta' (A4SHV0; by sequence model); rpoA, DNA-directed RNA polymerase subunit alpha (A4SSY1; by sequence model)
- Aeropyrum pernix (strain ATCC 700893 / DSM 11879 / JCM 9820 / NBRC 100138 / K1): rpo5, DNA-directed RNA polymerase subunit Rpo5 (Q9YAT3; by sequence model); rpo1C, DNA-directed RNA polymerase subunit Rpo1C (Q9YAU2; by sequence model); rpo10, DNA-directed RNA polymerase subunit Rpo10 (Q9YB47; by sequence model); rpo3, DNA-directed RNA polymerase subunit Rpo3 (Q9YB53; by sequence model); rpo6, DNA-directed RNA polymerase subunit Rpo6 (Q9YDJ9; by sequence model); rpo11, DNA-directed RNA polymerase subunit Rpo11 (Q9YEZ1; by sequence model)
- Aethionema cordifolium (Lebanon stonecress): rpoC2, DNA-directed RNA polymerase subunit beta'' (A4QJA5; by sequence model); rpoC1, DNA-directed RNA polymerase subunit beta' (A4QJA6; by sequence model); rpoB, DNA-directed RNA polymerase subunit beta (A4QJA7; by sequence model); rpoA, DNA-directed RNA polymerase subunit alpha (A4QJE7; by sequence model)
- Aethionema grandiflorum (Persian stone-cress): rpoC2, DNA-directed RNA polymerase subunit beta'' (A4QJI9; by sequence model); rpoC1, DNA-directed RNA polymerase subunit beta' (A4QJJ0; by sequence model); rpoB, DNA-directed RNA polymerase subunit beta (A4QJJ1; by sequence model); rpoA, DNA-directed RNA polymerase subunit alpha (A4QJN1; by sequence model)
- Afipia carboxidovorans (strain ATCC 49405 / DSM 1227 / KCTC 32145 / OM5) (Oligotropha carboxidovorans): rpoC, DNA-directed RNA polymerase subunit beta' (B6JES1; by sequence model); rpoA, DNA-directed RNA polymerase subunit alpha (B6JEY9; by sequence model); rpoZ, DNA-directed RNA polymerase subunit omega (B6JGF6; by sequence model)
- African horse sickness virus (AHSV) (Orbivirus alphaequi): Segment-1, RNA-directed RNA polymerase (O70695; by sequence model)
- African swine fever virus (isolate Pig/Kenya/KEN-50/1950) (ASFV): Ken-065, DNA-directed RNA polymerase RPB2 homolog (P0C8K2); Ken-111, DNA-directed RNA polymerase RPB1 homolog (P0C989)
- African swine fever virus (isolate Tick/Malawi/Lil 20-1/1983) (ASFV): Mal-061, DNA-directed RNA polymerase RPB2 homolog (P0C8K3); Mal-107, DNA-directed RNA polymerase RPB1 homolog (Q65215)
- African swine fever virus (isolate Tick/South Africa/Pretoriuskop Pr4/1996) (ASFV): Pret-065, DNA-directed RNA polymerase RPB2 homolog (P0C8K4); Pret-111, DNA-directed RNA polymerase RPB1 homolog (P0C987)
- African swine fever virus (isolate Warthog/Namibia/Wart80/1980) (ASFV): War-063, DNA-directed RNA polymerase RPB2 homolog (P0C8K5); War-109, DNA-directed RNA polymerase RPB1 homolog (P0C988)
- African swine fever virus (strain Badajoz 1971 Vero-adapted) (Ba71V) (ASFV): Ba71V-99, DNA-directed RNA polymerase RPB1 homolog (P42486); Ba71V-053, DNA-directed RNA polymerase RPB2 homolog (P42487)
- Agaricus bitorquis (Pavement mushroom) (Psalliota bitorquis): Probable DNA-directed RNA polymerase (P33539; by sequence model)
- Agathobacter rectalis (strain ATCC 33656 / DSM 3377 / JCM 17463 / KCTC 5835 / VPI 0990) (Eubacterium rectale): rpoZ, DNA-directed RNA polymerase subunit omega (C4Z9X7; by sequence model)
- Agrobacterium fabrum (strain C58 / ATCC 33970) (Agrobacterium tumefaciens (strain C58)): rpoA, DNA-directed RNA polymerase subunit alpha (P0A4E3; by sequence model); rpoB, DNA-directed RNA polymerase subunit beta (Q8UE08; by sequence model); rpoC, DNA-directed RNA polymerase subunit beta' (Q8UE09; by sequence model); rpoZ, DNA-directed RNA polymerase subunit omega (Q8UGK8; by sequence model)
- Agrobacterium tumefaciens: rpoA, DNA-directed RNA polymerase subunit alpha (P0A4E4; by sequence model)
- Agropyron cristatum (Crested wheatgrass) (Bromus cristatus): rpoA, DNA-directed RNA polymerase subunit alpha (P92209; by sequence model)
- Agrostis stolonifera (Creeping bentgrass): rpoB, DNA-directed RNA polymerase subunit beta (A1E9Z8; by sequence model); rpoC1, DNA-directed RNA polymerase subunit beta' (A1E9Z9; by sequence model); rpoC2, DNA-directed RNA polymerase subunit beta'' (A1EA00; by sequence model); rpoA, DNA-directed RNA polymerase subunit alpha (A1EA40; by sequence model)
- Aichi virus (strain Human/A846/88/1989) (AiV) (Aichi virus (strain A846/88)): Genome polyprotein (O91464; by sequence model)
- Akkermansia muciniphila (strain ATCC BAA-835 / DSM 22959 / JCM 33894 / BCRC 81048 / CCUG 64013 / CIP 107961 / Muc): rpoC, DNA-directed RNA polymerase subunit beta' (B2UQY1; by sequence model)
- Albidiferax ferrireducens (strain ATCC BAA-621 / DSM 15236 / T118) (Rhodoferax ferrireducens): rpoA, DNA-directed RNA polymerase subunit alpha (Q21QP9; by sequence model); rpoB, DNA-directed RNA polymerase subunit beta (Q21SF7; by sequence model); rpoC, DNA-directed RNA polymerase subunit beta' (Q21SF8; by sequence model); rpoZ, DNA-directed RNA polymerase subunit omega (Q21TP6; by sequence model)
- Alcanivorax borkumensis (strain ATCC 700651 / DSM 11573 / NCIMB 13689 / SK2): rpoA, DNA-directed RNA polymerase subunit alpha (Q0VSH8; by sequence model); rpoC, DNA-directed RNA polymerase subunit beta' (Q0VSM1; by sequence model); rpoB, DNA-directed RNA polymerase subunit beta (Q0VSM2; by sequence model); rpoZ, DNA-directed RNA polymerase subunit omega (Q0VT95; by sequence model)
- Alethinophid 1 reptarenavirus (isolate AlRrV1/Boa/USA/BC/2009) (Golden Gate virus): L, RNA-directed RNA polymerase L (J7H8Q3; by sequence model)
- Alfalfa mosaic virus (AMV): ORF2a, RNA-directed RNA polymerase 2a (P03593; by sequence model)
- Aliarcobacter butzleri (strain RM4018) (Arcobacter butzleri): rpoA, DNA-directed RNA polymerase subunit alpha (A8ETK6; by sequence model); rpoC, DNA-directed RNA polymerase subunit beta' (A8EVZ3; by sequence model); rpoB, DNA-directed RNA polymerase subunit beta (A8EVZ4; by sequence model)
- Aliivibrio fischeri (strain ATCC 700601 / ES114) (Vibrio fischeri): rpoB, DNA-directed RNA polymerase subunit beta (Q5E238; by sequence model); rpoC, DNA-directed RNA polymerase subunit beta' (Q5E239; by sequence model); rpoA, DNA-directed RNA polymerase subunit alpha (Q5E889; by sequence model); rpoZ, DNA-directed RNA polymerase subunit omega (Q5E8P6; by sequence model)
- Aliivibrio fischeri (strain MJ11) (Vibrio fischeri): rpoB, DNA-directed RNA polymerase subunit beta (B5FC88; by sequence model); rpoZ, DNA-directed RNA polymerase subunit omega (B5FFD6; by sequence model); rpoA, DNA-directed RNA polymerase subunit alpha (B5FGE1; by sequence model)
- Aliivibrio salmonicida (strain LFI1238) (Vibrio salmonicida (strain LFI1238)): rpoB, DNA-directed RNA polymerase subunit beta (B6ENR3; by sequence model); rpoZ, DNA-directed RNA polymerase subunit omega (B6EPJ3; by sequence model); rpoA, DNA-directed RNA polymerase subunit alpha (B6EPU9; by sequence model)
- Alkalilimnicola ehrlichii (strain ATCC BAA-1101 / DSM 17681 / MLHE-1): rpoZ, DNA-directed RNA polymerase subunit omega (Q0A5V4; by sequence model); rpoA, DNA-directed RNA polymerase subunit alpha (Q0ABF0; by sequence model); rpoC, DNA-directed RNA polymerase subunit beta' (Q0ABI1; by sequence model); rpoB, DNA-directed RNA polymerase subunit beta (Q0ABI2; by sequence model)
- Alkaliphilus metalliredigens (strain QYMF): rpoZ, DNA-directed RNA polymerase subunit omega (A6TRX1; by sequence model); rpoA, DNA-directed RNA polymerase subunit alpha (A6TWF3; by sequence model); rpoC, DNA-directed RNA polymerase subunit beta' (A6TWI9; by sequence model); rpoB, DNA-directed RNA polymerase subunit beta (A6TWJ0; by sequence model)
- Alkaliphilus oremlandii (strain OhILAs) (Clostridium oremlandii (strain OhILAs)): rpoZ, DNA-directed RNA polymerase subunit omega (A8MH81; by sequence model); rpoB, DNA-directed RNA polymerase subunit beta (A8MLD2; by sequence model); rpoC, DNA-directed RNA polymerase subunit beta' (A8MLD3; by sequence model); rpoA, DNA-directed RNA polymerase subunit alpha (A8MLG9; by sequence model)
- Alkhumra hemorrhagic fever virus (ALKV) (Alkhurma hemorrhagic fever virus): Genome polyprotein (Q91B85; by sequence model)
- Allpahuayo mammarenavirus (isolate Rat/Peru/CLHP-2472/1997) (ALLV): L, RNA-directed RNA polymerase L (Q6XQI9; by sequence model)
- Alphamesonivirus 1 (isolate Aedes harrisoni/Cote d'Ivoire/C79/2004) (CAVV) (Cavally virus (isolate C79)): pp1ab, Replicase polyprotein 1ab (F8RL29)
- Alphavirus salmon subtype 1 (SAV1) (Salmon pancreas disease virus subtype 1): Polyprotein P1234 (Q8JJX1; by sequence model)
- Alphavirus salmon subtype 2 (SAV2) (Sleeping disease virus): Polyprotein P1234 (Q8QL53; by sequence model)
- Alteromonas mediterranea (strain DSM 17117 / CIP 110805 / LMG 28347 / Deep ecotype): rpoZ, DNA-directed RNA polymerase subunit omega (B4S2X2; by sequence model)
- Amborella trichopoda: rpoB, DNA-directed RNA polymerase subunit beta (P60282; by sequence model); rpoC1, DNA-directed RNA polymerase subunit beta' (P60287; by sequence model); rpoC2, DNA-directed RNA polymerase subunit beta'' (P60289; by sequence model); rpoA, DNA-directed RNA polymerase subunit alpha (P60314; by sequence model)
- Amoebophilus asiaticus (strain 5a2): rpoC, DNA-directed RNA polymerase subunit beta' (B3ETY9; by sequence model)
- Amycolatopsis mediterranei (strain S699) (Nocardia mediterranei): rpoB, DNA-directed RNA polymerase subunit beta (Q9L637; by sequence model)
- Anaeromyxobacter dehalogenans (strain 2CP-C): rpoZ, DNA-directed RNA polymerase subunit omega (Q2IFJ5; by sequence model); rpoC, DNA-directed RNA polymerase subunit beta' (Q2II85; by sequence model); rpoB, DNA-directed RNA polymerase subunit beta (Q2II86; by sequence model); rpoA, DNA-directed RNA polymerase subunit alpha (Q2IJ57; by sequence model)
- Anaeromyxobacter dehalogenans (strain ATCC BAA-258 / DSM 21875 / 2CP-1): rpoZ, DNA-directed RNA polymerase subunit omega (B8J6T5; by sequence model); rpoA, DNA-directed RNA polymerase subunit alpha (B8J887; by sequence model); rpoB, DNA-directed RNA polymerase subunit beta (B8JB70; by sequence model)
- Anaeromyxobacter sp. (strain Fw109-5): rpoA, DNA-directed RNA polymerase subunit alpha (A7HBP5; by sequence model); rpoC, DNA-directed RNA polymerase subunit beta' (A7HCH6; by sequence model); rpoB, DNA-directed RNA polymerase subunit beta (A7HCH7; by sequence model); rpoZ, DNA-directed RNA polymerase subunit omega (A7HGP4; by sequence model)
- Anaeromyxobacter sp. (strain K): rpoA, DNA-directed RNA polymerase subunit alpha (B4UBC6; by sequence model); rpoZ, DNA-directed RNA polymerase subunit omega (B4UD71; by sequence model); rpoC, DNA-directed RNA polymerase subunit beta' (B4UDT1; by sequence model); rpoB, DNA-directed RNA polymerase subunit beta (B4UDT2; by sequence model)
- Anaplasma marginale (strain Florida): rpoC, DNA-directed RNA polymerase subunit beta' (B9KHW2; by sequence model); rpoZ, DNA-directed RNA polymerase subunit omega (B9KI83; by sequence model); rpoB, DNA-directed RNA polymerase subunit beta (Q8KWX4; by sequence model)
- Anaplasma marginale (strain St. Maries): rpoA, DNA-directed RNA polymerase subunit alpha (Q5PA81; by sequence model); rpoZ, DNA-directed RNA polymerase subunit omega (Q5PB40; by sequence model); rpoC, DNA-directed RNA polymerase subunit beta' (Q5PBG3; by sequence model); rpoB, DNA-directed RNA polymerase subunit beta (Q5PBG4; by sequence model)
- Anaplasma phagocytophilum (Ehrlichia phagocytophila): rpoB, DNA-directed RNA polymerase subunit beta (Q9AIU3; by sequence model)
- Anaplasma phagocytophilum (strain HZ): rpoB, DNA-directed RNA polymerase subunit beta (Q2GJ68; by sequence model); rpoC, DNA-directed RNA polymerase subunit beta' (Q2GJ69; by sequence model); rpoZ, DNA-directed RNA polymerase subunit omega (Q2GKJ2; by sequence model); rpoA, DNA-directed RNA polymerase subunit alpha (Q2GL36; by sequence model)
- Andean potato mottle virus (APMV): RNA1 polyprotein (Q02941; by sequence model)
- Aneura mirabilis (Parasitic liverwort) (Cryptothallus mirabilis): rpoC1, DNA-directed RNA polymerase subunit beta' (B0YPL9; by sequence model); rpoC2, DNA-directed RNA polymerase subunit beta'' (B0YPM0; by sequence model)
- Angiopteris evecta (Mule's foot fern) (Polypodium evectum): rpoC2, DNA-directed RNA polymerase subunit beta'' (A2T322; by sequence model); rpoC1, DNA-directed RNA polymerase subunit beta' (A2T323; by sequence model); rpoB, DNA-directed RNA polymerase subunit beta (A2T324; by sequence model); rpoA, DNA-directed RNA polymerase subunit alpha (A2T365; by sequence model)
- Anoxybacillus flavithermus (strain DSM 21510 / WK1): rpoY, DNA-directed RNA polymerase subunit epsilon (B7GIB5; by sequence model)
- Anthoceros angustus (Hornwort) (Anthoceros formosae): rpoA, DNA-directed RNA polymerase subunit alpha (Q85A01); rpoB, DNA-directed RNA polymerase subunit beta (Q85BW1; by sequence model); rpoC2, DNA-directed RNA polymerase subunit beta'' (Q85C71; by sequence model); rpoC1, DNA-directed RNA polymerase subunit beta' (Q85CL6; by sequence model)
- Apple chlorotic leaf spot virus (isolate apple) (ACLSV): RNA-directed RNA polymerase (P54891; by sequence model)
- Apple chlorotic leaf spot virus (isolate plum P863) (ACLSV): RNA-directed RNA polymerase (P27738; by sequence model)
- Apple stem grooving virus (strain Korea) (ASGV): Genome polyprotein (Q6PLS1; by sequence model)
- Apple stem grooving virus (strain P-209) (ASGV): Genome polyprotein (P36309; by sequence model)
- Apple stem pitting virus (isolate PA66) (ASPV): ORF1, RNA replication polyprotein (Q64962; by sequence model)
- Aquareovirus A (isolate Chum salmon/Japan/CSRV/1981) (AQRV-A): S2, RNA-directed RNA polymerase VP2 (Q8VA42; by sequence model)
- Aquareovirus C (isolate Golden shiner/USA/GSRV/1977) (AQRV-C): S2, RNA-directed RNA polymerase VP2 (Q8JU61; by sequence model)
- Aquareovirus G (isolate American grass carp/USA/PB01-155/-) (AQRV-G): S2, RNA-directed RNA polymerase VP2 (B2BNE0; by sequence model)
- Aquifex aeolicus (strain VF5): rpoA, DNA-directed RNA polymerase subunit alpha (O66483; by sequence model); rpoZ, DNA-directed RNA polymerase subunit omega (O66570); rpoB, DNA-directed RNA polymerase subunit beta (O67762; by sequence model); rpoC, DNA-directed RNA polymerase subunit beta' (O67763; by sequence model)
- Aquifex pyrophilus: rpoB, DNA-directed RNA polymerase subunit beta (Q9X6Y1; by sequence model); rpoC, DNA-directed RNA polymerase subunit beta' (Q9X6Y2; by sequence model)
- Arabis hirsuta (Hairy rock-cress) (Turritis hirsuta): rpoC2, DNA-directed RNA polymerase subunit beta'' (A4QK08; by sequence model); rpoC1, DNA-directed RNA polymerase subunit beta' (A4QK09; by sequence model); rpoB, DNA-directed RNA polymerase subunit beta (A4QK10; by sequence model); rpoA, DNA-directed RNA polymerase subunit alpha (A4QK50; by sequence model)
- Arabis mosaic virus (isolate NW) (ArMV): RNA1 polyprotein (Q6W8W5; by sequence model)
- Archaeoglobus fulgidus (strain ATCC 49558 / DSM 4304 / JCM 9628 / NBRC 100126 / VC-16): rpo3, DNA-directed RNA polymerase subunit Rpo3 (O28002; by sequence model); rpo1C, DNA-directed RNA polymerase subunit Rpo1C (O28390; by sequence model); rpo2C, DNA-directed RNA polymerase subunit Rpo2C (O28392; by similarity); rpo5, DNA-directed RNA polymerase subunit Rpo5 (O28394; by sequence model); rpo6, DNA-directed RNA polymerase subunit Rpo6 (O29134; by sequence model); rpo10, DNA-directed RNA polymerase subunit Rpo10 (O29135; by sequence model); rpo11, DNA-directed RNA polymerase subunit Rpo11 (O30032; by sequence model); rpo12, DNA-directed RNA polymerase subunit Rpo12 (O30180; by sequence model)
- Aromatoleum aromaticum (strain DSM 19018 / LMG 30748 / EbN1) (Azoarcus sp. (strain EbN1)): rpoA, DNA-directed RNA polymerase subunit alpha (Q5P307; by sequence model); rpoC, DNA-directed RNA polymerase subunit beta' (Q5P338; by sequence model); rpoB, DNA-directed RNA polymerase subunit beta (Q5P339; by sequence model); rpoZ, DNA-directed RNA polymerase subunit omega (Q5P3L9; by sequence model)
- Arthrobacter sp. (strain FB24): rpoA, DNA-directed RNA polymerase subunit alpha (A0JZ49; by sequence model); rpoC, DNA-directed RNA polymerase subunit beta' (A0JZ92; by sequence model); rpoB, DNA-directed RNA polymerase subunit beta (A0JZ93; by sequence model)
- Aster yellows witches'-broom phytoplasma (strain AYWB): rpoA, DNA-directed RNA polymerase subunit alpha (Q2NIY1; by sequence model); rpoB, DNA-directed RNA polymerase subunit beta (Q2NJ15; by sequence model); rpoC, DNA-directed RNA polymerase subunit beta' (Q2NJ16; by sequence model)
